EC 5.4.99.53: marneral synthase

Reaction catalysed:
- (S)-2,3-epoxysqualene = marneral
Comments:
- Marneral is a triterpenoid formed by Grob fragmentation of the A ring of 2,3-epoxy-2,3-dihydrosqualene during cyclization.
Class: Isomerases (EC 5.-.-.-) > Intramolecular transferases (EC 5.4.-.-) > Transferring other groups (EC 5.4.99.-)
Rhea reactions: (S)-2,3-epoxysqualene = marneral (RHEA:31875)

Swiss-Prot proteins (1 in 1 organisms):
- Arabidopsis thaliana (Mouse-ear cress): MRN1 (Q9FJV8)
